Dnmt3c (MGI:MGI:3649996)
GO-CAM causal activity model. Organism: Mus musculus.

Annotated activities:
- Dnmt3c has DNA (cytosine-5-)-methyltransferase activity, acting on CpG substrates [PMID 27856912]
- Dnmt3c acts causally upstream of or within transposable element silencing by heterochromatin formation [PMID 27856912]
- Dnmt3c acts causally upstream of or within homologous chromosome pairing at meiosis [PMID 27856912]
- Dnmt3c acts causally upstream of or within gene silencing by piRNA-directed DNA methylation [PMID 27856912]
- Dnmt3c acts causally upstream of or within spermatogenesis [PMID 27856912]